Enoylglutaryl-ACP-methyl-esters (cpd27020) in ModelSEED biochemistry

formula C20H32N3O11PR2S, charge 0; SMILES *[NH2+][C@@H](COP(=O)([O-])OCC(C)(C)[C@@H](O)C(=O)NCCC(=O)NCCSC(=O)/C=C/CC(=O)OC)C(*)=O

Synonyms: a (2E)-enoylglutaryl-[acp] methyl ester; an enoylglutaryl-[acp] methyl ester

MetaCyc Enoylglutaryl-ACP-methyl-esters

Formed in:
- 3-Hydroxyglutaryl-ACP-methyl-ester <=> H2O + Enoylglutaryl-ACP-methyl-esters (rxn21858, EC 4.2.1.59)
- NAD + Glutaryl-ACP-methyl-esters <=> NADH + H+ + Enoylglutaryl-ACP-methyl-esters (rxn46124)
Consumed in:
- NADPH + H+ + Enoylglutaryl-ACP-methyl-esters <=> NADP + Glutaryl-ACP-methyl-esters (rxn21859, EC 1.3.1.10)